L-Histidine-[translation elongation factor 2]
KEGG compound C20663

Properties:
  Formula: C7H8N4O2R2

Reactions:
  S-Adenosyl-L-methionine + L-Histidine-[translation elongation factor 2] <=> 5'-Methylthioadenosine + Peptide 2-(3-carboxy-3-aminopropyl)-L-histidine (R10455, EC 2.5.1.108)

Comment:
  Generic compound in reaction hierarchy

Cross-references:
  PubChem: 172232385
